# RXRA
Type: protein
Organism: Homo sapiens
Identifier: P19793
Protein name: Retinoic acid receptor RXR-alpha

Curated causal relations that act on it:
1. ASXL1 (Polycomb group protein ASXL1) up-regulates the activity of RXRA by binding.
  Evidence (PMID 16606617; Homo sapiens, HeLa cell): In this study, we demonstrate that mammalian ASXL1 interacts with the AF-2 AD core of RAR (and RXR) through a novel, promiscuous NR box (LVMQLL) and enhances transcriptional activity of the receptors in certain cells.
2. NCOA2 (Nuclear receptor coactivator 2) up-regulates RXRA by binding.
  Evidence (PMID 11851396; Homo sapiens): Here, it is demonstrated that mutation of the h11 phenylalanine residues diminishes the ability of rxr to associate with the p160 coactivators tif2 and p/cip, but has little effect on ligand-dependent interactions of the receptor with the unrelated coactivator tif1.
3. NR1I2 (Nuclear receptor subfamily 1 group I member 2) up-regulates RXRA by binding.
  Evidence (PMID 11706036; Homo sapiens): The constitutive androstane receptor (car, nr1i4), like fxr and pxr, binds dna as a heterodimer with rxr?
4. NR1I3 (Nuclear receptor subfamily 1 group I member 3) up-regulates RXRA by binding.
  Evidence (PMID 12896978; Homo sapiens): Therefore, both car-rxr heterodimers and car monomers can contribute to the gene activating function of pbrems in car target genes.
5. NR2F1 (COUP transcription factor 1) up-regulates RXRA by binding.
  Evidence (PMID 10900149; Homo sapiens): Arp-1/rxr, coup-tfi/rxr, and arp-1/coup-tfi heterodimers bound the fp330-3' site
6. NR2F2 (COUP transcription factor 2) up-regulates RXRA by binding.
  Evidence (PMID 10900149; Homo sapiens): Arp-1/rxr, coup-tfi/rxr, and arp-1/coup-tfi heterodimers bound the fp330-3' site
7. RAR (protein family: RARA, RARB, RARG) up-regulates RXRA by binding.
  Evidence (PMID 1310351; Homo sapiens; inferred from 70% family members): Here we report that the transcriptional activity of rar and rxr can be reciprocally modulated by direct interactions between the two proteins
8. RARA (Retinoic acid receptor alpha) up-regulates RXRA by binding.
  Evidence (PMID 1310351; Homo sapiens): Here we report that the transcriptional activity of rar and rxr can be reciprocally modulated by direct interactions between the two proteins
9. RARB (Retinoic acid receptor beta) up-regulates RXRA by binding.
  Evidence (PMID 1310351; Homo sapiens): Here we report that the transcriptional activity of rar and rxr can be reciprocally modulated by direct interactions between the two proteins.
10. RARG (Retinoic acid receptor gamma) up-regulates RXRA by binding.
  Evidence (PMID 1310351; Homo sapiens): Here we report that the transcriptional activity of rar and rxr can be reciprocally modulated by direct interactions between the two proteins.
11. 9-cis-retinoic acid (chemical) up-regulates the activity of RXRA by chemical activation.
  Evidence (PMID 18321241; Homo sapiens): Alitretinoin (9-cis-retinoic acid) is a unique panagonist retinoid, capable of binding to all six known retinoid receptors (RAR-alpha, -beta, -gamma, and RXR-alpha, -beta, -gamma).
12. bexarotene (chemical) up-regulates the activity of RXRA by chemical activation.
  Evidence (PMID 17483357; Homo sapiens, non-small cell lung cancer cell): Bexarotene (LGD1069, Targretin), a selective retinoid X receptor agonist, prevents and reverses gemcitabine resistance in NSCLC cells by modulating gene amplification.
13. GSK3B (Glycogen synthase kinase-3 beta) up-regulates the activity of RXRA by phosphorylation at Ser49 (GSPGQLHsPISTLSS), Ser66 (NGMGPPFsVISSPMG), Ser78 (PMGPHSMsVPTTPTL).
  Evidence (PMID 29137318; Homo sapiens, HEK-293 cell): GSK3β-induced RXRα phosphorylation decreased for RXRα-S49A, RXRα-S66A and RXRα-S78A in HEK293 cells compared with RXRα WT by western blot analysis.
14. NR3C1 (Glucocorticoid receptor) increases the expression of RXRA by transcriptional regulation (indirect).
  Evidence (PMID 12573484; Homo sapiens): Physiological concentrations of glucocorticoids increase cellular cyp2c9 (and cyp3a5) but also car, rxr and pxr levels via a gr-mediated mechanism
15. [5-fluoro-1-(4-isopropylbenzylidene)-2-methylinden-3-yl]acetic acid (chemical) down-regulates the activity of RXRA by chemical inhibition.
  Evidence (PMID 20541701; Homo sapiens): NSAID Sulindac and Its Analogs Bind RXRα and Inhibit RXRα-dependent AKT Signaling
16. sulindac (chemical) down-regulates the activity of RXRA by chemical inhibition.
  Evidence (PMID 20541701; Homo sapiens, HCT-116 cell): NSAID Sulindac and Its Analogs Bind RXRα and Inhibit RXRα-dependent AKT Signaling
17. ERK1/2 (protein family: MAPK3, MAPK1) down-regulates the activity of RXRA by phosphorylation at Ser260 (NMGLNPSsPNDPVTN), Thr82 (HSMSVPTtPTLGFST).
  Evidence (PMID 17604322; Homo sapiens): In colon cancer cells, the Ras/mitogen‐activated protein kinase (MAPK) pathway phosphorylates RXRalpha, which impairs its function as a heterodimeric partner for PPARgamma A point‐mutated RXRalpha T82A/S260A, which mimics the unphosphorylated form of RXRalpha, can form a heterodimer with PPARgamma and thereby activate target gene expression by binding to the PPRE
18. Gbeta (protein family: GNB5, GNB3, GNB1, GNB2, GNB4) down-regulates the activity of RXRA by phosphorylation.
  Evidence (PMID 17604322; Homo sapiens; inferred from 70% family members): In colon cancer cells, the Ras/mitogen‐activated protein kinase (MAPK) pathway phosphorylates RXRalpha, which impairs its function as a heterodimeric partner for PPARgamma A point‐mutated RXRalpha T82A/S260A, which mimics the unphosphorylated form of RXRalpha, can form a heterodimer with PPARgamma and thereby activate target gene expression by binding to the PPRE
19. MAP2K4 (Dual specificity mitogen-activated protein kinase kinase 4) down-regulates RXRA by phosphorylation at Tyr249 (VEPKTETyVEANMGL).
  Evidence (PMID 10938283; Homo sapiens): Phosphorylation by mkk4/sek1 had profound effects on the biochemical properties of rxr, inhibiting the expression of genes activated by rxr-retinoic acid receptor complexes. Tyr-249 in the rxr de region was required for the inhibitory effect of mkk4/sek1.
20. MAPK1 (Mitogen-activated protein kinase 1) down-regulates the activity of RXRA by phosphorylation at Thr82 (HSMSVPTtPTLGFST), Ser260 (NMGLNPSsPNDPVTN).
  Evidence (PMID 17604322; Homo sapiens): In colon cancer cells, the Ras/mitogen‐activated protein kinase (MAPK) pathway phosphorylates RXRalpha, which impairs its function as a heterodimeric partner for PPARgamma A point‐mutated RXRalpha T82A/S260A, which mimics the unphosphorylated form of RXRalpha, can form a heterodimer with PPARgamma and thereby activate target gene expression by binding to the PPRE
21. MAPK3 (Mitogen-activated protein kinase 3) down-regulates the activity of RXRA by phosphorylation at Ser260 (NMGLNPSsPNDPVTN), Thr82 (HSMSVPTtPTLGFST).
  Evidence (PMID 17604322; Homo sapiens): In colon cancer cells, the Ras/mitogen‐activated protein kinase (MAPK) pathway phosphorylates RXRalpha, which impairs its function as a heterodimeric partner for PPARgamma A point‐mutated RXRalpha T82A/S260A, which mimics the unphosphorylated form of RXRalpha, can form a heterodimer with PPARgamma and thereby activate target gene expression by binding to the PPRE
22. MAPK8 (Mitogen-activated protein kinase 8) down-regulates the activity of RXRA by phosphorylation at Ser260 (NMGLNPSsPNDPVTN).
  Evidence (PMID 16551633; Homo sapiens): Under stress conditions, hyperphosphorylated by activated jnk on ser-56, ser-70, thr-82 and ser-260. These findings indicate that inflammation-mediated cell signaling leads to rapid and profound reductions in nuclear rxralpha levels, via a multistep, jnk-dependent mechanism involving ser260, nuclear export, and proteasomal degradation.
23. MAPK9 (Mitogen-activated protein kinase 9) down-regulates the activity of RXRA by phosphorylation at Ser260 (NMGLNPSsPNDPVTN).
  Evidence (PMID 16551633; Homo sapiens): Under stress conditions, hyperphosphorylated by activated jnk on ser-56, ser-70, thr-82 and ser-260. These findings indicate that inflammation-mediated cell signaling leads to rapid and profound reductions in nuclear rxralpha levels, via a multistep, jnk-dependent mechanism involving ser260, nuclear export, and proteasomal degradation.
24. PRKACA (cAMP-dependent protein kinase catalytic subunit alpha) down-regulates RXRA by phosphorylation at Ser27 (TSPTGRGsMAAPSLH).
  Evidence (PMID 11162439; Homo sapiens): Serine 27, a human retinoid x receptor alpha residue, phosphorylated by protein kinase a is essential for cyclicamp-mediated downregulation of rxralpha function.